Pathway figure: IL-6–JAK/STAT–SOCS3 signalling pathway
Paper: Therapeutic Targeting of the Proinflammatory IL-6-JAK/STAT Signalling Pathways Responsible for Vascular Restenosis in Type 2 Diabetes Mellitus. Florah Tshepo Moshapa, et al. Cardiol Res Pract. 2019;2019:9846312. PMC6334365, F4

Caption: The IL-6–JAK/STAT–SOCS3 signalling pathway. The principal signalling pathway triggered by IL-6 is the JAK/STAT pathway (orange). JAK phosphorylates gp130 leading to phosphorylation and dimerisation of STAT, which translocates to the nucleus to induce expression of prosurvival and proinflammatory genes. It also induces expression of SOCS3 as a negative feedback loop to switch off the signalling pathway (green). SOCS3 forms part of the E3 ubiquitin ligase complex to ubiquitinate JAK, leading to proteasomal degradation and termination of the signalling cascade. JAK can also act independently of STAT to trigger additional mitogenic and growth-promoting effects via the PI3K/Akt and ERK1/2 pathways (blue). Sites of action of specific therapeutic inhibitors are indicated in red boxes.
